Relations of Homo sapiens FGR in Comparative Toxicogenomics Database, through Pathway Commons
This database curates links between chemicals and genes. Its gene-to-gene pairs are inferred by rule, often only because both genes are linked to the same chemical, so the cited papers may not show a direct effect.

FGR has its expression controlled by ESR2 [PMID 20404318]; INS [PMID 28628672]; KAT2B [PMID 28053092].
FGR is affected by 17beta-estradiol [PMID 20404318, 31614463]; 3-isobutyl-1-methyl-7H-xanthine [PMID 28628672]; Aflatoxin B2 alpha [PMID 30157460]; Arsenic Trioxide [PMID 15761015]; Dasatinib; Delta(9)-tetrahydrocannabinol [PMID 32103029]; Dihydrocytochalasin B; N(alpha)-methyl-L-tryptophan [PMID 31054353]; N-formyl-L-methionyl-L-leucyl-L-phenylalanine [PMID 25980585]; Rosiglitazone [PMID 21515302, 25596134]; Vincristine [PMID 23649840]; acetylsalicylic acid [PMID 15928584]; aflatoxin B1 [PMID 30157460]; all-trans-retinoic acid [PMID 15498508, 16054129, 28053092, 33167477]; benzo[a]pyrene [PMID 27901495]; bisphenol A [PMID 28628672]; butan-1-ol [PMID 11078731]; cadmium dichloride [PMID 25596134]; cisplatin [PMID 27594783]; dexamethasone [PMID 28628672]; diethylstilbestrol [PMID 15766595]; indometacin [PMID 28628672]; nickel atom [PMID 23195993, 25583101]; paracetamol [PMID 26690555]; phosphatidic acid [PMID 11078731].
FGR is affected by ponatinib [PMID 19878872]; silicon dioxide [PMID 23806026, 25895662]; sodium arsenite [PMID 29301061]; tamibarotene [PMID 15498508]; valproic acid [PMID 29154799].